Expression of DEGs involved in the plant hormone signal transduction pathway of M
Integration of Physiological, Transcriptomic, and Metabolomic Analyses Reveal Molecular Mechanisms of Salt Stress in Maclura tricuspidata. Dezong Sui, et al. Plants (Basel). 2024 Feb;13(3). PMC10857159, F6

Expression of DEGs involved in the plant hormone signal transduction pathway of M. tricuspidata under salt stress. (A) The comparison of CK2-vs.-m2. (B) CK2-vs.-h2. (C) CK24-vs.-m24. (D) CK24-vs.-h24. (E) CK48-vs.-m48. (F) CK48-vs.-h48. The redder the heatmap color, the higher the level of gene expression

Candidate Homo sapiens genes, from OCR of the figure and alias matching: TF, BIN2, NPR1
